MNXR97079: Deoxyadenosine kinase

Reaction: H(+) (MNXM1) + ADP (MNXM40333) + dAMP (MNXM432) = ATP (MNXM3) + 2'-deoxyadenosine (MNXM625)
Mass and charge balanced.
Compounds:
- H(+) (MNXM1; mnx:PROTON), H, charge 1, SMILES [H+]
- ADP (MNXM40333; chebi:456216), C10H12N5O10P2, charge -3, SMILES NC1=NC=NC2=C1N=CN2[C@@H]1O[C@H](COP(=O)([O-])OP(=O)([O-])[O-])[C@@H](O)[C@H]1O
- dAMP (MNXM432; chebi:58245), C10H12N5O6P, charge -2, SMILES NC1=NC=NC2=C1N=CN2[C@H]1C[C@H](O)[C@@H](COP(=O)([O-])[O-])O1
- ATP (MNXM3; chebi:30616), C10H12N5O13P3, charge -4, SMILES NC1=NC=NC2=C1N=CN2[C@@H]1O[C@H](COP(=O)([O-])OP(=O)([O-])OP(=O)([O-])[O-])[C@@H](O)[C@H]1O
- 2'-deoxyadenosine (MNXM625; chebi:17256), C10H13N5O3, charge 0, SMILES NC1=NC=NC2=C1N=CN2[C@H]1C[C@H](O)[C@@H](CO)O1
EC numbers: 2.7.1.113 (deoxyguanosine kinase); 2.7.1.145 (deoxynucleoside kinase); 2.7.1.20 (adenosine kinase); 2.7.1.74 (deoxycytidine kinase); 2.7.1.76 (deoxyadenosine kinase)

The same reaction in each source database:
- BiGG DADNK (Deoxyadenosine kinase): ADP C10H12N5O10P2 + DAMP C10H12N5O6P + H+ = ATP C10H12N5O13P3 + Deoxyadenosine
- BiGG DADNK_1 (Deoxyadenosine kinase): ADP C10H12N5O10P2 + DAMP C10H12N5O6P = ATP C10H12N5O13P3 + Deoxyadenosine
- BiGG DADNKn (Deoxyadenosine kinase, nuclear): ADP C10H12N5O10P2 + H+ + DAMP C10H12N5O6P = ATP C10H12N5O13P3 + Deoxyadenosine
- KEGG R02089 (ATP:deoxyadenosine 5'-phosphotransferase): ATP + Deoxyadenosine <=> ADP + dAMP
- MetaCyc DEOXYADENOSINE-KINASE-RXN: 2'-deoxyadenosine + ATP => H+ + dAMP + ADP
- Rhea 23452: 2'-deoxyadenosine + ATP = dAMP + ADP + H(+)
- SABIO-RK 279: ATP + Deoxyadenosine = ADP + dAMP
- ModelSEED rxn01508 (ATP:deoxyadenosine 5'-phosphotransferase; R02089; deoxyadenosine kinase; purine-deoxyribonucleoside kinase): ATP + Deoxyadenosine = ADP + H+ + dAMP
- VMH DADNK: ATP + 2-deoxyadenosine => h + ADP + dAMP(2-)
